Pathway figure: Halting the Migration♦
Paper: Halting the Migration♦. J Biol Chem. 2009 Nov 6;284(45):e99958-e99958. PMC2781547, F1
Possible Homo sapiens genes, matched automatically to the figure's text: SRC, PIK3R4, SPINK7, PLAUR, MAPK1, PIK3CD, PIK3CA, MAPK3, PTK2, PIK3R6, PIK3R3, PIK3CG, PIK3R5, ASS1, PIK3CB

Caption: Illustrations of the signaling events resulting from uPA-uPAR-transmembrane integrin interactions (A) and the plausible signaling events regulated by ECRG2 as revealed by this study (B).
